Pathway figure: Reactions of the proposed reductive pathway for 3-hydroxypropionate assimilation by Rhodobacter sphaeroides 2.4.1
Paper: Acrylyl-Coenzyme A Reductase, an Enzyme Involved in the Assimilation of 3-Hydroxypropionate by Rhodobacter sphaeroides. Marie Asao, et al. J Bacteriol. 2013 Oct;195(20):4716-4725. PMC3807440, F1

Caption: Reactions of the proposed reductive pathway for 3-hydroxypropionate assimilation by Rhodobacter sphaeroides 2.4.1. Acrylyl-CoA reductase (AcuI) is encoded by RSP_1434 (shown in the box). The reactions indicated by the dotted arrows are hypothetical; however, at least part of these reactions should exist, based on the fact that the overall conversion of 3-hydroxypropionate or acrylate to propionyl-CoA can be measured in cell extracts as described previously (). In the case of R. sphaeroides, propionyl-CoA is assimilated via the methylmalonyl-CoA pathway and enters the citric acid cycle at succinyl-CoA. The methylmalonyl-CoA pathway consists of the following enzymes: propionyl-CoA carboxylase (alpha and beta subunits encoded by RSP_2191 and RSP_2189, respectively), ethylmalonyl-CoA/methylmalonyl-CoA epimerase (encoded by RSP_0812), and (2R)-methylmalonyl–CoA mutase (encoded by RSP_2192).
